One subsystem of Published model iMP429_fixed, a genome-scale metabolic model of an organism that the file does not name: 1 reaction and 1 gene.
The model file names no subsystems; reactions are grouped by the subsystem or pathway that their identifiers have in BiGG, VMH, KEGG or MetaCyc, so a group may be only a fragment of its pathway.

- Acetyl phosphate + H2O => Acetate + H+ + phosphate in the cytosol. acylphosphatase (2) (EC 3.6.1.7), encoded by stu0246.

Subsystem: Pyruvate Met